Pathway: fatty acid beta-oxidation
Organism: Pseudomonas aeruginosa (strain UCBPP-PA14)

Class: Lipid metabolism

Member: 3-ketoacyl-CoA thiolase, gene fadA (PA14_25090), UniProt Q02PH7, EC 2.3.1.16
  an acyl-CoA + acetyl-CoA = a 3-oxoacyl-CoA + CoA [RHEA:21564]
  Location: Cytoplasm
  Function: Catalyzes the final step of fatty acid oxidation in which acetyl-CoA is released and the CoA ester of a fatty acid two carbons shorter is formed.
  Evidence for the pathway: by sequence model
Member: Fatty acid oxidation complex subunit alpha, gene fadB (PA14_25080), UniProt Q02PH8, EC 4.2.1.17, 5.1.2.3, 5.3.3.8, 1.1.1.35
  a (3S)-3-hydroxyacyl-CoA + NAD(+) = a 3-oxoacyl-CoA + NADH + H(+) [RHEA:22432]
  a (3S)-3-hydroxyacyl-CoA = a (2E)-enoyl-CoA + H2O [RHEA:16105]
  a 4-saturated-(3S)-3-hydroxyacyl-CoA = a (3E)-enoyl-CoA + H2O [RHEA:20724]
  (3S)-3-hydroxybutanoyl-CoA = (3R)-3-hydroxybutanoyl-CoA [RHEA:21760]
  a (3Z)-enoyl-CoA = a 4-saturated (2E)-enoyl-CoA [RHEA:45900]
  a (3E)-enoyl-CoA = a 4-saturated (2E)-enoyl-CoA [RHEA:45228]
  Evidence for the pathway: by sequence model
